Uncharacterized protein YfdI (yfdI, b2352, UniProt P76507)

Organism: Escherichia coli K-12 MG1655
General function: plasma membrane

Gene Ontology
Function: integral component of membrane; plasma membrane